Hypothetical model of mechanisms triggered by the absence of AIP10
The ABAP1 interacting protein 10 (AIP10) exerts a dual role in the cell cycle and primary metabolism pathways in Arabidopsis thaliana
. Patrícia Montessoro, et al. Plant J. 2025 Aug 08;123(3). PMC12334247, F10

A hypothetical model of mechanisms triggered by the absence of AIP10. AIP10 might act by modulating plant development through interaction with ABAP1 and SnRK1 (KIN10), two key modulators of the cell cycle and primary metabolism, respectively (see text for details).In the absence of AIP10, ABAP1 transcriptional levels decrease, preventing inhibition of its targets, CDT1a/b, which allows the formation of the pre‐RC, licensing DNA to replicate, and cells to progress through the cycle. In parallel, the absence of AIP10 triggers a transcriptional reprogramming of targets of SnRK1, and possibly of TOR pathways, modulating cell division and plant metabolism. These processes lead to an increase in photosynthetic efficiency and results in greater carbon fixation enhanced by an increase in the number of cells, and in the increased accumulation of metabolites. A combination of all these effects contribute not only to real increase in root and shoot biomass and in seed productivity, but also to improved nutritional value of plants, and increased energy source to sustain higher cell division rates. Created with BioRender.com
